MNXR179765: UDP-glucoronosyl/UDP-glucosyl transferase family protein

Reaction: UDP + Pelargonidin 3-glucoside = UDP-alpha-D-glucose + Pelargonidin
Not balanced or not checked.
Compounds:
- UDP (MNXM1102128; chebi:58223), C9H11N2O12P2, charge -3, SMILES O=C1C=CN([C@@H]2O[C@H](COP(=O)([O-])OP(=O)([O-])[O-])[C@@H](O)[C@H]2O)C(=O)N1
- Pelargonidin 3-glucoside (MNXM1368464; seedM:cpd08919), C21H20O10, charge 0, SMILES O=C1C=C(O)C=C2OC(C3=CC=C(O)C=C3)=C(O[C@@H]3O[C@H](CO)[C@@H](O)[C@H](O)[C@H]3O)C=C12
- UDP-alpha-D-glucose (MNXM1364019; chebi:58885), C15H22N2O17P2, charge -2, SMILES O=C1C=CN([C@@H]2O[C@H](COP(=O)([O-])OP(=O)([O-])O[C@H]3O[C@H](CO)[C@@H](O)[C@H](O)[C@H]3O)[C@@H](O)[C@H]2O)C(=O)N1
- Pelargonidin (MNXM722364; seedM:cpd29839)
EC numbers: 2.4.1.91 (flavonol 3-O-glucosyltransferase)

The same reaction in each source database:
- ModelSEED rxn31374 (UDP-glucoronosyl/UDP-glucosyl transferase family protein; R_R06534_c): UDP-glucose + Pelargonidin = UDP + Pelargonidin 3-glucoside
